Regulon: ydaO-yuaA regulon
Species: Mycobacterium leprae TN
Database: RegPrecise 3
Biological process: Osmotic stress response; Cell wall metabolism
Regulator family: RF00379
Regulog: ydaO-yuaA - Mycobacteriaceae
Regulator type: RNA regulatory element
Size: 1 genes in 1 operons
Method: comparative genomics reconstruction; positions are relative to the first gene's start codon

Regulated operons:
Operon rpfA
  Element: AGGCGGGGACGCTAA... at -193 (score 39.5)
  rpfA (ML2151): Probable resuscitation-promoting factor RpfA
